L-histidyl-[ribosomal protein uL15] + 2-oxoglutarate + O2 = (3S)-3-hydroxy-L-histidyl-[ribosomal protein uL15] + succinate + CO2
Rhea reaction RHEA:54024

Left side:
- L-histidyl-[ribosomal protein uL15]: GENERIC:13760; reactive part L-histidine residue (CHEBI:29979)
- 2-oxoglutarate [2-oxoglutarate(2−)]: CHEBI:16810; formula C5H4O5, charge -2; SMILES O=C([O-])CCC(=O)C(=O)[O-]
- O2 [dioxygen]: CHEBI:15379; formula O2, charge 0; SMILES O=O
Right side:
- (3S)-3-hydroxy-L-histidyl-[ribosomal protein uL15]: GENERIC:13761; reactive part (3S)-3-hydroxy-L-histidine residue (CHEBI:138021)
- succinate [succinate(2−)]: CHEBI:30031; formula C4H4O4, charge -2; SMILES O=C([O-])CCC(=O)[O-]
- CO2 [carbon dioxide]: CHEBI:16526; formula CO2, charge 0; SMILES O=C=O
Reaction SMILES (left to right): *N[C@@H](CC1=CNC=N1)C(*)=O.O=C([O-])CCC(=O)C(=O)[O-].O=O>>*N[C@H](C(*)=O)[C@H](O)C1=CNC=N1.O=C([O-])CCC(=O)[O-].O=C=O
Status: approved, chemically balanced.
Gene Ontology function: GO:0036139 peptidyl-histidine dioxygenase activity
Specific form of: L-histidyl-[protein] + 2-oxoglutarate + O2 = (3S)-3-hydroxy-L-histidyl-[protein] + succinate + CO2 (RHEA:54256)

Enzymes curated in Swiss-Prot (5 proteins, 5 organisms):
- Homo sapiens (Human): RIOX2, Ribosomal oxygenase 2 (Q8IUF8; experimental; PMID:23103944)
- Bos taurus (Bovine): RIOX2, Ribosomal oxygenase 2 (Q5EA24; by similarity)
- Mus musculus (Mouse): Riox2, Ribosomal oxygenase 2 (Q8CD15; by similarity)
- Pongo abelii (Sumatran orangutan) (Pongo pygmaeus abelii): RIOX2, Ribosomal oxygenase 2 (Q5R673; by similarity)
- Rattus norvegicus (Rat): Riox2, Ribosomal oxygenase 2 (Q8CFC1; by similarity)

Literature: PMID:23103944
